# Acyl-coenzyme A thioesterase 8 (gene ACOT8, UniProt O14734, HMDBP01049, locus 20q13.12); also called Acyl-CoA thioesterase 8, Choloyl-coenzyme A thioesterase, HIV-Nef-associated acyl-CoA thioesterase, PTE-1, PTE-2, Peroxisomal acyl-coenzyme A thioester hydrolase 1, Peroxisomal long-chain acyl-CoA thioesterase 1, Thioesterase II, hACTE-III, hACTEIII, hTE

Organism: Homo sapiens
Type: enzyme
EC: 3.1.2.1, 3.1.2.11, 3.1.2.2, 3.1.2.3, 3.1.2.5, 3.1.2.27
Location: Peroxisome
General function: Involved in acyl-CoA thioesterase activity
Specific function: Acyl-CoA thioesterases are a group of enzymes that catalyze the hydrolysis of acyl-CoAs to the free fatty acid and coenzyme A (CoASH), providing the potential to regulate intracellular levels of acyl-CoAs, free fatty acids and CoASH. May mediate Nef-induced down-regulation of CD4. Major thioesterase in peroxisomes. Competes with BAAT (Bile acid CoA: amino acid N-acyltransferase) for bile acid-CoA substrate (such as chenodeoxycholoyl-CoA). Shows a preference for medium-length fatty acyl-CoAs (By similarity). May be involved in the metabolic regulation of peroxisome proliferation.
Domains: Acyl_CoA_thio (PF02551)

## Reactions
reaction R07296 (experimental data)
reaction R03974 (experimental data)

## Pathways
Peroxisome (map04146); Primary bile acid biosynthesis (map00120)

## Associated metabolites
Oleic acid; Palmitic acid; Linoleic acid; Stearic acid; Arachidonic acid; Linoleoyl-CoA; Stearoyl-CoA; Oleoyl-CoA; Palmityl-CoA; alpha-Linolenic acid; Coenzyme A; Eicosapentaenoic acid; Water; Arachidic acid; Dihomo-gamma-linolenic acid; gamma-Linolenic acid; Eicosanoyl-CoA; Alpha-Linolenoyl-CoA; Gamma-linolenoyl-CoA; Arachidonyl-CoA; Choloyl-CoA; Heptadecanoyl CoA; Acetyl-CoA; Propionyl-CoA; Butyryl-CoA; Pentanoyl-CoA; Heptanoyl-CoA; Octanoyl-CoA; Nonanoyl-CoA; Decanoyl-CoA (n-C10:0CoA); Undecanoyl-CoA; Lauroyl-CoA; Tetracosanoyl-CoA; Crotonoyl-CoA; Glutaconyl-CoA; trans-2-Hexenoyl-CoA; (2E)-Octenoyl-CoA; (2E)-Decenoyl-CoA; (2E)-Tetradecenoyl-CoA; 3Z-dodecenoyl-CoA; (2E)-Dodecenoyl-CoA; Isobutyryl-CoA; 2-Methylhexanoyl-CoA; Isovaleryl-CoA; Pristanoyl-CoA; 2-Methylbutyryl-CoA; Acrylyl-CoA; (2E)-Hexadecenoyl-CoA; trans-Octadec-2-enoyl-CoA; Hexanoyl-CoA; Docosanoyl-CoA; Cholic acid; Chenodeoxycholic acid; Chenodeoxycholoyl-CoA; Bile acid

## Gene Ontology
Biological process: bile acid biosynthetic process; virus-host interaction; acyl-CoA metabolic process; dicarboxylic acid catabolic process; alpha-linolenic acid metabolic process; fatty acid beta-oxidation using acyl-CoA oxidase; peroxisome fission
Cellular component: mitochondrion; peroxisomal matrix
Function: hydrolase activity, acting on ester bonds; catalytic activity; hydrolase activity; thiolester hydrolase activity; coa hydrolase activity; acyl-coa thioesterase activity
Molecular function: carboxylesterase activity; palmitoyl-CoA hydrolase activity; choloyl-CoA hydrolase activity; medium-chain acyl-CoA hydrolase activity
Process: metabolic process; cellular metabolic process; cofactor metabolic process; coenzyme metabolic process; acyl-coa metabolic process

## References
PMID 15489334, PMID 19608861, PMID 18691976, PMID 11780052, PMID 9299485, PMID 9153233, PMID 10092594, PMID 15194431, PMID 11755680